2-Nitrophenol (cpd01361) in ModelSEED biochemistry

formula C6H4NO3, charge -1, mass 138.0; SMILES O=[N+]([O-])c1ccccc1[O-]; InChIKey IQUPABOKLQSFBK-UHFFFAOYSA-M

Synonyms: 2-nitrophenolate; o-nitrophenol; o-Nitrophenol

KEGG C01988; MetaCyc CPD-258; ChEBI 57703

Consumed in:
- NADPH + O2 + 4 H+ + 2-Nitrophenol => H2O + NADP + Nitrite + Catechol (rxn00597, EC 1.14.13.31)
- 2 NADPH + O2 + 3 H+ + 2-Nitrophenol => H2O + 2 NADP + Nitrite + Catechol (rxn14269, EC 1.14.13.31)